MNXR157521: Glycocholic acid 3-sulfate ABC bile acid transporter

Reaction: Glycocholic acid 3-sulfate [side 1] + H(+) [side 2] + ADP [side 2] + phosphate [side 2] = Glycocholic acid 3-sulfate [side 2] + ATP [side 2] + H2O [side 2]
Mass and charge balanced. Transport between compartments.
Compounds:
- Glycocholic acid 3-sulfate (MNXM1092996; biggM:gca3s)
- H(+) (MNXM1; mnx:PROTON), H, charge 1, SMILES [H+]
- ADP (MNXM40333; chebi:456216), C10H12N5O10P2, charge -3, SMILES NC1=NC=NC2=C1N=CN2[C@@H]1O[C@H](COP(=O)([O-])OP(=O)([O-])[O-])[C@@H](O)[C@H]1O
- phosphate (MNXM9; chebi:43474), HO4P, charge -2, SMILES [H]OP(=O)([O-])[O-]
- ATP (MNXM3; chebi:30616), C10H12N5O13P3, charge -4, SMILES NC1=NC=NC2=C1N=CN2[C@@H]1O[C@H](COP(=O)([O-])OP(=O)([O-])OP(=O)([O-])[O-])[C@@H](O)[C@H]1O
- H2O (WATER; mnx:WATER), H2O, charge 0, SMILES [H]O[H]

The same reaction in each source database:
- BiGG GCA3Sabc (Glycocholic acid 3-sulfate ABC bile acid transporter): ADP C10H12N5O10P2 [cytosol] + H+ [cytosol] + Phosphate [cytosol] + Glycocholic acid 3-sulfate [extracellular] = ATP C10H12N5O13P3 [cytosol] + H2O H2O [cytosol] + Glycocholic acid 3-sulfate [cytosol]
